Organism: Baumannia cicadellinicola subsp. Homalodisca coagulata

Sub-pathway: UDP from UMP (UMPK route)
Step 1 of 1: Uridylate kinase, gene pyrH (BCI_0529), UniProt Q1LSV5, EC 2.7.4.22
  UMP + ATP = UDP + ADP [RHEA:24400]
  Regulation: Inhibited by UTP.
  Location: Cytoplasm
  Evidence for the pathway: by sequence model

Sub-pathway: CTP from UDP
Step 2 of 2: CTP synthase, gene pyrG (BCI_0222), UniProt Q1LTN7, EC 6.3.4.2
  UTP + L-glutamine + ATP + H2O = CTP + L-glutamate + ADP + phosphate + 2 H(+) [RHEA:26426]
  L-glutamine + H2O = L-glutamate + NH4(+) [RHEA:15889]
  UTP + NH4(+) + ATP = CTP + ADP + phosphate + 2 H(+) [RHEA:16597]
  Regulation: Allosterically activated by GTP, when glutamine is the substrate; GTP has no effect on the reaction when ammonia is the substrate. The allosteric effector GTP functions by stabilizing the protein conformation that binds the tetrahedral intermediate(s) formed during glutamine hydrolysis. Inhibited by the product CTP, via allosteric rather than competitive inhibition.
  Function: Catalyzes the ATP-dependent amination of UTP to CTP with either L-glutamine or ammonia as the source of nitrogen. Regulates intracellular CTP levels through interactions with the four ribonucleotide triphosphates.
  Evidence for the pathway: by sequence model

Pathway: CTP biosynthesis via de novo pathway (pyrimidine metabolism) in Baumannia cicadellinicola subsp. Homalodisca coagulata.
